Reaction: Acetyl-CoA + dTDP-3-amino-3,6-dideoxy-D-glucose <=> CoA + dTDP-3-acetamido-3,6-dideoxy-alpha-D-glucose
KEGG reaction R12549

Equation:
Acetyl-CoA + dTDP-3-amino-3,6-dideoxy-D-glucose <=> CoA + dTDP-3-acetamido-3,6-dideoxy-alpha-D-glucose

Compounds:
- CoA (C00010, C21H36N7O16P3S)
- Acetyl-CoA (C00024, C23H38N7O17P3S)
- dTDP-3-amino-3,6-dideoxy-D-glucose (C11925, C16H27N3O14P2)
- dTDP-3-acetamido-3,6-dideoxy-alpha-D-glucose (C22257, C18H29N3O15P2)

Substrate-product pairs:
- CoA / Acetyl-CoA (RC00004)
- dTDP-3-amino-3,6-dideoxy-D-glucose / dTDP-3-acetamido-3,6-dideoxy-alpha-D-glucose (RC00166)

Pathways:
- Biosynthesis of various nucleotide sugars (map00541)
- Metabolic pathways (map01100)
- Biosynthesis of nucleotide sugars (map01250)

Enzymes:
- (EC 2.3.1.-)

Orthologs:
- dTDP-D-Quip3N acetylase (qdtC, K24251)

Comment:
- dTDP-D-Quip3N acetylase
